Automatic matches of the figure's words to Homo sapiens gene names (unchecked): MAVS, TBK1, RELA, IL6, IRF3, IRF7

Caption: Schematic representation summarizing the impacts of PEDV ORF3 on NF-κB and IFN-β signaling cascades. ORF3 is capable of interacting with IKBKB (IKKβ) with no effect on IKBKB and NEMO binding. IKBKB-mediated NF-κB promoter activity is upregulated in the presence of ORF3. On the other hand, ORF3 significantly down-regulates IKBKB- and Poly I:C-mediated IFN-β promoter activity. Further experiments are still needed to verify which signaling intermediates of type I IFN induction pathway are the target of ORF3.
Paper: PEDV ORF3 Independently Regulates IκB Kinase β-Mediated NF-κB and IFN-β Promoter Activities. Challika Kaewborisuth, et al. Pathogens. 2020 May;9(5):376. PMC7281231, Figure 7
Pathway figure: Schematic representation summarizing the impacts of PEDV ORF3 on NFKB and IFNB signaling cascades
